3 reactions in ModelSEED biochemistry, ordered through shared intermediates.

1. Donor-H2 <=> H2S + Acceptor
  sulfur reductase, rxn24736; EC 1.97.1.3
2. S + H2S <=> H+ + Polysulfides
  RXN-8380.c, rxn24874
3. H2S => H2
  unnamed reaction, rxn42066; EC 1.12.98.4; dG'0 10.9 +/- 0.0 kcal/mol (Group contribution)

These steps belong to the MetaCyc pathway sulfur reduction II (via polysulfide).
Classes: Sulfur Reduction; Sulfur Compound Metabolism; Inorganic Nutrient Metabolism; Degradation/Utilization/Assimilation